L-ascorbate utilization (and related gene clusters) (SEED subsystem)

Functional roles, each with the reactions it catalyses.

3-dehydro-L-gulonate 2-dehydrogenase (EC 1.1.1.130)
  NAD + 3-Dehydro-L-gulonate <=> NADH + H+ + 2,3-Dioxo-L-gulonate (rxn01911)
  NADP + 3-Dehydro-L-gulonate <=> NADPH + H+ + 2,3-Dioxo-L-gulonate (rxn01912)
L-ribulose-5-phosphate 3-epimerase UlaE (EC 5.1.3.22) (L-ascorbate utilization protein E)
  L-ribulose-5-phosphate <=> L-Xylulose 5-phosphate (rxn02321)
L-ribulose-5-phosphate 4-epimerase (EC 5.1.3.4)
  L-ribulose-5-phosphate <=> D-Xylulose5-phosphate (rxn04082)
3-keto-L-gulonate-6-phosphate decarboxylase UlaD (EC 4.1.1.85) (L-ascorbate utilization protein D)
  H+ + 3-keto-L-gulonate-6-phosphate => CO2 + L-Xylulose 5-phosphate (rxn04928)

Class: Carbohydrates > Monosaccharides